4-Maleylacetoacetate (cpd00763) in ModelSEED biochemistry

formula C8H6O6, charge -2, mass 198.0; SMILES O=C([O-])/C=C\C(=O)CC(=O)CC(=O)[O-]; InChIKey GACSIVHAIFQKTC-UPHRSURJSA-L

Synonyms: (2Z)-4,6-dioxooct-2-enedioate; 4-Maleylacetoacetic acid; 4-maleyl-acetoacetate

KEGG C01036; MetaCyc 4-MALEYL-ACETOACETATE; ChEBI 17105; BiGG 4mlacac

Formed in:
- O2 + Homogentisate => H+ + 4-Maleylacetoacetate (rxn01825, EC 1.13.11.5)
Consumed in:
- 4-Maleylacetoacetate <=> Fumarylacetoacetate (rxn02276, EC 5.2.1.2)